Automatic matches of the figure's words to Homo sapiens gene names (unchecked): SLC26A4

Caption: Pathway of Carotenoid and Abscisic Acid Biosynthesis in Maize.The first committed step in the pathway is the formation of phytoene from two molecules of geranylgeranyl pyrophosphate. A series of desaturations (PDS/ZDS) and isomerizations (CRTISO) leads to the formation of the linear carotenoid lycopene. The pathway branches after the cyclization of lycopene by two enzymes. β-Carotene is formed by the action of lycopene β-cyclase (βLCY) at both ends of the lycopene molecule, resulting in two β-rings. α-Carotene is generated through the action of βLCY and lycopene ɛ-cyclase (ɛLCY), resulting in an ɛ-ring and a β-ring. Subsequent hydroxylations and epoxidations lead to the formation of β-carotene derivatives, including abscisic acid (ABA), and α-carotene derivatives such as lutein. Potential blocks in the biosynthetic pathway associated with various maize mutants are shown in parentheses. AO, aldehyde oxidase; CRTISO, carotenoid isomerase; NXS, neoxanthin synthase; βOH, β-ring hydroxylase; ɛOH, ɛ-ring hydroxylase; PDS, phytoene desaturase; PSY, phytoene synthase; VDE, violaxanthin deepoxidase; VNCED, 9-cis-epoxycarotenoid diogenase; ZDS, ζ-carotene desaturase; ZE, zeaxanthin epoxidase (; ; ; ; ; ; ; ; ).
Paper: Activator Mutagenesis of the Pink scutellum1/viviparous7 Locus of Maize. Manjit Singh, et al. Plant Cell. 2003 Apr;15(4):874-884. PMC152336, F1
Pathway figure: Pathway of Carotenoid and Abscisic Acid Biosynthesis in Maize.The first committed step in the pathway is the formation of phytoene from two molecules of geranylgeranyl pyrophosphate
